Relations of Homo sapiens RD3 in Comparative Toxicogenomics Database, through Pathway Commons

RD3 is affected by Arsenic [PMID 25304211]; N-methyl-4-phenylpyridinium [PMID 24810058]; Resveratrol [PMID 23557933]; aflatoxin B1 [PMID 27153756, 30157460]; benzo[a]pyrene [PMID 27901495, 30157460]; benzo[e]pyrene [PMID 30157460]; bisphenol A [PMID 31601247]; carbamazepine [PMID 25979313]; entinostat [PMID 27188386]; methapyrilene [PMID 30157460]; methylmercury chloride [PMID 28001369]; permethrin [PMID 37047231]; triclosan [PMID 30510588]; valproic acid [PMID 25979313].